MT19c compound
organism not stated, Comparative Toxicogenomics Database, MeSH C568376

Interactions in context:
- MT19c compound binds to and results in decreased activity of VDR protein (PMID 21803404)
